EIF4A1: pathway-derived functional interactions
Reactome functional interaction network. Organism: Homo sapiens.

- EIF4A1 acts on [catalysis, same complex, shared input] EIF4E, EIF4G1, EIF4H.
- EIF4A1 acts on and is acted on by [activation, catalysis, same complex, shared input] EIF4B.
- EIF4A1 acts on and is acted on by [catalysis, same complex, shared input] EIF4A2.
- EIF4A1 is acted on by [activation, shared input] EIF5.
- EIF4A1 is acted on by [activation] CASP1, CASP10, CASP3, CASP5, CASP6, CASP7, CASPASE-9C, RPS6KB1.
- EIF4A1 is acted on by [catalysis, same complex, shared input] CNOT1, CNOT10, CNOT11, CNOT2, CNOT3, CNOT4, CNOT6, CNOT6L, CNOT7, CNOT9, TNKS1BP1.
- EIF4A1 is acted on by [catalysis] CNOT8, PAN2, PAN3, PARN, TUT4, TUT7.
- EIF4A1 is acted on by [expression control] BCL3, FOS, JUND, MAX, MYC, NFYA, NFYB, PBX3, POU2F2, SP1, USF1, YY1.
- EIF4A1 is functionally linked, without direction, to [predicted, same reaction] EIF1.
- EIF4A1 is functionally linked, without direction, to [same complex, same reaction, shared input] EIF2S1.
- EIF4A1 is functionally linked, without direction, to [same complex, shared input] AAG1, BTG4, DIS3L2, EIF1AX, EIF2S2, EIF2S3, EIF2S3B, EIF3A, EIF3B, EIF3C, EIF3D, EIF3E, EIF3F, EIF3G, EIF3H, EIF3I, EIF3J, EIF3K, EIF3L, EIF3M, FAU, PABPC1, PABPN1, PABPN1L, PTBP1, RPL13A, RPS10, RPS11, RPS12, RPS13, RPS14, RPS15, RPS15A, RPS16, RPS17, RPS18, RPS19, RPS2, RPS20, RPS21, RPS23, RPS24, RPS25, RPS26, RPS27, RPS27A, RPS28, RPS29, RPS3, RPS3A, RPS4X, RPS4Y1, RPS5, RPS6, RPS7, RPS8, RPS9, RPSA.
- EIF4A1 is functionally linked, without direction, to [same complex] EIF4E3, EIF4G2, EIF4G3, PAIP1, PDCD4, PSMC4.
- EIF4A1 is functionally linked, without direction, to [same reaction] CASP2.
- EIF4A1 is functionally linked, without direction, to [shared input] ARIH1, EIF4E2, HERC5, ISG15, UBE2L6.